Organism: Rattus norvegicus
Source: CORUM
Cell line: brain
Purification: anti bait coimmunoprecipitation
Reference: PMID 9620804

Subunits (4):
- Mecp2 (methyl CpG binding protein 2): Methyl-CpG-binding protein 2
- Hdac1 (histone deacetylase 1): Histone deacetylase 1
- Hdac2 (histone deacetylase 2): Histone deacetylase 2
- Sin3a (SIN3 transcription regulator family member A): Paired amphipathic helix protein Sin3a

Complex: MeCP2-Sin3a-Hdac complex
MeCp binds specifically to methylated DNA, thus linking two global mechanisms of gene regulation, DNA methylation and histone deacetylation. Since Sin3a from rat was not available in the UniProt database at the time of annotation, the orthologous protein from mouse was used.
Functions: DNA topological change; negative regulation of transcription, DNA-templated; protein deacetylation; DNA binding; embryo development ending in birth or egg hatching; chromosome organization; nucleus
